L-proline biosynthesis in Salmonella paratyphi A (strain ATCC 9150 / SARB42)

Class: Amino-acid biosynthesis

Sub-pathway: L-glutamate 5-semialdehyde from L-glutamate
Step 1 of 2: Glutamate 5-kinase, gene proB (SPA2434), UniProt Q5PF68, EC 2.7.2.11
  L-glutamate + ATP = L-glutamyl 5-phosphate + ADP [RHEA:14877]
  Location: Cytoplasm
  Function: Catalyzes the transfer of a phosphate group to glutamate to form L-glutamate 5-phosphate.
  Evidence for the pathway: by sequence model
Step 2 of 2: Gamma-glutamyl phosphate reductase, gene proA (SPA2433), UniProt Q5PF69, EC 1.2.1.41
  L-glutamate 5-semialdehyde + phosphate + NADP(+) = L-glutamyl 5-phosphate + NADPH + H(+) [RHEA:19541]
  Location: Cytoplasm
  Evidence for the pathway: by sequence model
